Ortholog: ral guanine nucleotide dissociation stimulator-like 2
KEGG ortholog K17636
Symbol: RGL2

Pathways
* Ras signaling pathway (map04014)

Genes in model organisms
* Homo sapiens (human): RGL2
* Mus musculus (house mouse): Rgl2
* Rattus norvegicus (rat): Rgl2
* Danio rerio (zebrafish): rgl2

References
* Ferro E and Trabalzini L. RalGDS family members couple Ras to Ral signalling and that's not all. Cell Signal 22:1804-10 (2010) doi:10.1016/j.cellsig.2010.05.010
* Herberg JA et al. TAPASIN, DAXX, RGL2, HKE2 and four new genes (BING 1, 3 to 5) form a dense cluster at the centromeric end of the MHC. J Mol Biol 277:839-57 (1998) PMID:9545376
